5-iodo-3-((3,5-dibromo-4-hydroxyphenyl)methylene)-2-indolinone
Homo sapiens, Comparative Toxicogenomics Database, MeSH C489251

5-iodo-3-((3,5-dibromo-4-hydroxyphenyl)methylene)-2-indolinone results in increased phosphorylation of protein:
- MAP2K1, MAP2K2 (PMID 19167484)

5-iodo-3-((3,5-dibromo-4-hydroxyphenyl)methylene)-2-indolinone results in decreased phosphorylation of protein:
- MAPK1, MAPK3 (PMID 19167484)

Interactions in context:
- 5-iodo-3-((3,5-dibromo-4-hydroxyphenyl)methylene)-2-indolinone inhibits the reaction [Nicotine results in increased expression of CHRNA5 mRNA] (PMID 18450646)
- 5-iodo-3-((3,5-dibromo-4-hydroxyphenyl)methylene)-2-indolinone inhibits the reaction [Nicotine results in increased expression of CHRNA5 protein] (PMID 18450646)
- 5-iodo-3-((3,5-dibromo-4-hydroxyphenyl)methylene)-2-indolinone inhibits the reaction [Tobacco Smoke Pollution results in increased expression of CHRNA5 mRNA] (PMID 18450646)
- 5-iodo-3-((3,5-dibromo-4-hydroxyphenyl)methylene)-2-indolinone inhibits the reaction [Tobacco Smoke Pollution results in increased expression of CHRNA5 protein] (PMID 18450646)
- 5-iodo-3-((3,5-dibromo-4-hydroxyphenyl)methylene)-2-indolinone inhibits the reaction [Nicotine results in increased expression of GATA2 mRNA] (PMID 18450646)
- 5-iodo-3-((3,5-dibromo-4-hydroxyphenyl)methylene)-2-indolinone inhibits the reaction [Nicotine results in increased expression of GATA2 protein] (PMID 18450646)
- 5-iodo-3-((3,5-dibromo-4-hydroxyphenyl)methylene)-2-indolinone inhibits the reaction [Tobacco Smoke Pollution results in increased expression of GATA2 mRNA] (PMID 18450646)
- 5-iodo-3-((3,5-dibromo-4-hydroxyphenyl)methylene)-2-indolinone inhibits the reaction [Tobacco Smoke Pollution results in increased expression of GATA2 protein] (PMID 18450646)
- 5-iodo-3-((3,5-dibromo-4-hydroxyphenyl)methylene)-2-indolinone inhibits the reaction [TNF protein results in increased phosphorylation of PPP1R12A protein] (PMID 28743511)
- 5-iodo-3-((3,5-dibromo-4-hydroxyphenyl)methylene)-2-indolinone inhibits the reaction [TNF protein results in increased phosphorylation of ROCK1 protein] (PMID 28743511)
- 5-iodo-3-((3,5-dibromo-4-hydroxyphenyl)methylene)-2-indolinone inhibits the reaction [Tretinoin results in increased activity of STS protein] (PMID 16178010)
- 5-iodo-3-((3,5-dibromo-4-hydroxyphenyl)methylene)-2-indolinone inhibits the reaction [TNF protein affects the phosphorylation of VIM protein] (PMID 28743511)
